D-glucose-6-phosphate:NAD+ 1-oxidoreductase
KEGG reaction R10520

Equation:
D-Glucose 6-phosphate + NAD+ <=> D-Glucono-1,5-lactone 6-phosphate + NADH + H+

Compounds:
NAD+ (C00003, C21H28N7O14P2)
NADH (C00004, C21H29N7O14P2)
H+ (C00080, H)
D-Glucose 6-phosphate (C00092, C6H13O9P)
D-Glucono-1,5-lactone 6-phosphate (C01236, C6H11O9P)

Substrate-product pairs:
NAD+ / NADH (RC00001)
D-Glucose 6-phosphate / D-Glucono-1,5-lactone 6-phosphate (RC00066)

Enzymes:
glucose-6-phosphate dehydrogenase [NAD(P)+] (EC 1.1.1.363)
glucose-6-phosphate dehydrogenase (NAD+) (EC 1.1.1.388)

Orthologs:
NAD+ dependent glucose-6-phosphate dehydrogenase (azf, K19243)
